# S-adenosylmethionine decarboxylase proenzyme (speD, b0120, UniProt P0A7F6); also called AdoMetDC, SAMDC, S-adenosylmethionine decarboxylase beta chain, S-adenosylmethionine decarboxylase alpha chain

Organism: Escherichia coli K-12 MG1655
EC: 4.1.1.50
General function: Involved in adenosylmethionine decarboxylase activity
Specific function: Catalyzes the decarboxylation of S-adenosylmethionine to S-adenosylmethioninamine (dcAdoMet), the propylamine donor required for the synthesis of the polyamines spermine and spermidine from the diamine putrescine

## Reactions
S-adenosyl-L-methionine + Hydrogen ion => Carbon dioxide + S-Adenosylmethioninamine
S-adenosyl-L-methionine + Hydrogen ion => Decarboxy-SAM + Carbon dioxide

## Pathways
S-adenosyl-L-methionine biosynthesis (PW000837); Spermidine Biosynthesis I (PW002040); Spermidine biosynthesis and metabolism (PW002085); Arginine and proline metabolism (ec00330); Cysteine and methionine metabolism (ec00270); Metabolic pathways (eco01100)

## Metabolites
Carbon dioxide; Decarboxy-SAM; Hydrogen ion; S-Adenosylmethioninamine; S-Adenosylmethionine

## Gene Ontology
Function: adenosylmethionine decarboxylase activity; carbon-carbon lyase activity; carboxy-lyase activity; catalytic activity; lyase activity
Process: cellular amino acid and derivative metabolic process; cellular amino acid derivative metabolic process; cellular biogenic amine metabolic process; cellular metabolic process; metabolic process; polyamine biosynthetic process; polyamine metabolic process; spermidine biosynthetic process

## References
PMID 3546296, PMID 9278503, PMID 8202364, PMID 16738553, PMID 17567041, PMID 6749853, PMID 2181453, PMID 3316212